Reaction: (2Z,4E)-2-hydroxyhexa-2,4-dienedioate (MNXM1371231) + 3 H(+) (MNXM1) + sulfite (MNXM726339) = 2,3-dihydroxybenzenesulfonate (MNXM2772) + O2 (MNXM735438) + H2O (WATER)
Mass and charge balanced.

The same reaction in each source database:
- MetaCyc: 3-sulfocatechol + dioxygen + H2O => (2Z,4E)-2-hydroxyhexa-2,4-dienedioate + sulfite + 3 H+

Names: 2,3-dihydroxybenzenesulfonate 2,3-dioxygenase; catechol 2,3-dioxygenase
EC numbers: 1.13.11.2 (catechol 2,3-dioxygenase)
Source identifiers: MetaCyc RXN-13704
MetaNetX MNXR198186
